Phospholipid metabolism in Staphylococcus aureus (strain USA300 / TCH1516)

Class: Lipid metabolism

Member: Phosphate acyltransferase, gene plsX (USA300HOU_1165), UniProt A8Z3R4, EC 2.3.1.274
  a fatty acyl-[ACP] + phosphate = an acyl phosphate + holo-[ACP] [RHEA:42292]
  Location: Cytoplasm
  Evidence for the pathway: by sequence model
Member: Glycerol-3-phosphate acyltransferase, gene plsY (USA300HOU_1286), UniProt A8Z223, EC 2.3.1.275
  an acyl phosphate + sn-glycerol 3-phosphate = a 1-acyl-sn-glycero-3-phosphate + phosphate [RHEA:34075]
  Location: Cell membrane; Multi-pass membrane protein
  Function: Catalyzes the transfer of an acyl group from acyl-phosphate (acyl-PO(4)) to glycerol-3-phosphate (G3P) to form lysophosphatidic acid (LPA). This enzyme utilizes acyl-phosphate as fatty acyl donor, but not acyl-CoA or acyl-ACP.
  Evidence for the pathway: by sequence model
